Macrogol 1500 (JP18)
KEGG drug D06420
Also called: Macrogol 1500 (TN)

[Properties]
- Formula: H2O(C2H4O)n

[Efficacy]
- Pharmaceutic aid (ointment base)

[Classification]
- Anatomical Therapeutic Chemical (ATC) classification > A ALIMENTARY TRACT AND METABOLISM > A06 DRUGS FOR CONSTIPATION > A06A DRUGS FOR CONSTIPATION > A06AD Osmotically acting laxatives > A06AD15 Macrogol
- Therapeutic category of drugs in Japan > 7  Agents not mainly for therapeutic purpose > 71  Dispensing medicines > 712  Ointment bases > 7123  Aqueous bases
- Drugs listed in the Japanese Pharmacopoeia > Chemicals

[Comment]
- Therapeutic category: 7123
- ATC code: A06AD15
- Chemical structure group: DG00076
- Product (DG00076): D06418<JP> D06419<JP> D06420<JP> D06421<JP>

[Cross-references]
- CAS: 25322-68-3
- PubChem: 47208076
- LigandBox: D06420
- NIKKAJI: J335.604C
